Pathway figure: Number of articles in different organizations
Paper: Scientometric analysis of mTOR signaling pathway in liver disease. Jing Fang, et al. Ann Transl Med. 2020 Feb;8(4):93. PMC7049061, SF1
Text mining of the figure suggests these Homo sapiens genes: COL1A1, COL1A2, COIL, MT-CO2, SCN8A, ZNF746, ACADL, ACADVL, GCDH, ACAD8, ACAD9, ACADM, ACADS, ACADSB, IVD, ACAD10, ACAD11, NF2, NAT1, CNOT8

Caption: The number of articles in different organizations.
